Stress Response

ModelSEED model template for human. Each reaction is followed by the functional roles that bring it into a model.

H2O + NG,NG-Dimethyl-L-arginine => Citrulline + (CH3)2NH (rxn01819; conditional)
  requires: NG,NG-dimethylarginine dimethylaminohydrolase 1 (EC 3.5.3.18)
H2O + D-O-Phosphoserine => Phosphate + D-Serine (rxn02046; conditional)
  requires: Phosphoserine phosphatase rsbX (EC 3.1.3.3)
NADH + 2 O2 + 2 NO <=> NAD + H+ + 2 Nitrate (rxn03990; conditional)
  requires: Flavohemoprotein (Hemoglobin-like protein) (Flavohemoglobin) (Nitric oxide dioxygenase) (EC 1.14.12.17)
NADPH + 2 O2 + 2 NO <=> NADP + H+ + 2 Nitrate (rxn03991; conditional)
  requires: Flavohemoprotein (Hemoglobin-like protein) (Flavohemoglobin) (Nitric oxide dioxygenase) (EC 1.14.12.17)
H2O + 2-dodecanoyl-sn-glycerol 3-phosphate <=> 2 H+ + Glycerol-3-phosphate + ddca (rxn08817; conditional)
  requires: Lysophospholipase (EC 3.1.1.5) OR Lysophospholipase L2 (EC 3.1.1.5)
H2O + 2-tetradecanoyl-sn-glycerol 3-phosphate <=> 2 H+ + Glycerol-3-phosphate + Myristic acid (rxn08818; conditional)
  requires: Lysophospholipase (EC 3.1.1.5) OR Lysophospholipase L2 (EC 3.1.1.5)
H2O + 2-tetradec-7-enoyl-sn-glycerol 3-phosphate => 2 H+ + Glycerol-3-phosphate + tetradecenoate (rxn08819; conditional)
  requires: Lysophospholipase (EC 3.1.1.5) OR Lysophospholipase L2 (EC 3.1.1.5)
H2O + 2-hexadecanoyl-sn-glycerol 3-phosphate <=> 2 H+ + Glycerol-3-phosphate + Palmitate (rxn08820; conditional)
  requires: Lysophospholipase (EC 3.1.1.5) OR Lysophospholipase L2 (EC 3.1.1.5)
H2O + 2-hexadec-9-enoyl-sn-glycerol 3-phosphate <=> 2 H+ + Glycerol-3-phosphate + hexadecenoate (rxn08821; conditional)
  requires: Lysophospholipase (EC 3.1.1.5) OR Lysophospholipase L2 (EC 3.1.1.5)
H2O + 2-octadecanoyl-sn-glycerol 3-phosphate <=> 2 H+ + Glycerol-3-phosphate + ocdca (rxn08822; conditional)
  requires: Lysophospholipase (EC 3.1.1.5) OR Lysophospholipase L2 (EC 3.1.1.5)
H2O + 2-octadec-11-enoyl-sn-glycerol 3-phosphate <=> 2 H+ + Glycerol-3-phosphate + octadecenoate (rxn08823; conditional)
  requires: Lysophospholipase (EC 3.1.1.5) OR Lysophospholipase L2 (EC 3.1.1.5)
H2O + 2-Acyl-sn-glycero-3-phosphoethanolamine dodecanoyl <=> H+ + Glycerophosphoethanolamine + ddca (rxn08838; conditional)
  requires: Lysophospholipase (EC 3.1.1.5) OR Lysophospholipase L2 (EC 3.1.1.5)
H2O + 2-Acyl-sn-glycero-3-phosphoethanolamine tetradecanoyl <=> H+ + Glycerophosphoethanolamine + Myristic acid (rxn08839; conditional)
  requires: Lysophospholipase (EC 3.1.1.5) OR Lysophospholipase L2 (EC 3.1.1.5)
H2O + 2-Acyl-sn-glycero-3-phosphoethanolamine tetradec-7-enoyl => H+ + Glycerophosphoethanolamine + tetradecenoate (rxn08840; conditional)
  requires: Lysophospholipase (EC 3.1.1.5) OR Lysophospholipase L2 (EC 3.1.1.5)
H2O + 2-Acyl-sn-glycero-3-phosphoethanolamine (n-C16:0) <=> H+ + Palmitate + Glycerophosphoethanolamine (rxn08841; conditional)
  requires: Lysophospholipase (EC 3.1.1.5) OR Lysophospholipase L2 (EC 3.1.1.5)
H2O + 2-Acyl-sn-glycero-3-phosphoethanolamine hexadec-9-enoyl <=> H+ + Glycerophosphoethanolamine + hexadecenoate (rxn08842; conditional)
  requires: Lysophospholipase (EC 3.1.1.5) OR Lysophospholipase L2 (EC 3.1.1.5)
H2O + 2-Acyl-sn-glycero-3-phosphoethanolamine (n-C18:0) <=> H+ + Glycerophosphoethanolamine + ocdca (rxn08843; conditional)
  requires: Lysophospholipase (EC 3.1.1.5) OR Lysophospholipase L2 (EC 3.1.1.5)
H2O + 2-Acyl-sn-glycero-3-phosphoethanolamine octadec-11-enoyl <=> H+ + Glycerophosphoethanolamine + octadecenoate (rxn08844; conditional)
  requires: Lysophospholipase (EC 3.1.1.5) OR Lysophospholipase L2 (EC 3.1.1.5)
H2O + 2-Acyl-sn-glycero-3-phosphoglycerol dodecanoyl <=> H+ + ddca + Glycerophosphoglycerol (rxn08845; conditional)
  requires: Lysophospholipase (EC 3.1.1.5) OR Lysophospholipase L2 (EC 3.1.1.5)
H2O + 2-Acyl-sn-glycero-3-phosphoglycerol tetradecanoyl <=> H+ + Glycerophosphoglycerol + Myristic acid (rxn08846; conditional)
  requires: Lysophospholipase (EC 3.1.1.5) OR Lysophospholipase L2 (EC 3.1.1.5)
H2O + 2-Acyl-sn-glycero-3-phosphoglycerol tetradec-7-enoyl => H+ + Glycerophosphoglycerol + tetradecenoate (rxn08847; conditional)
  requires: Lysophospholipase (EC 3.1.1.5) OR Lysophospholipase L2 (EC 3.1.1.5)
H2O + 2-Acyl-sn-glycero-3-phosphoglycerol hexadecanoyl <=> H+ + Palmitate + Glycerophosphoglycerol (rxn08848; conditional)
  requires: Lysophospholipase (EC 3.1.1.5) OR Lysophospholipase L2 (EC 3.1.1.5)
H2O + 2-Acyl-sn-glycero-3-phosphoglycerol hexadec-9-enoyl <=> H+ + Glycerophosphoglycerol + hexadecenoate (rxn08849; conditional)
  requires: Lysophospholipase (EC 3.1.1.5) OR Lysophospholipase L2 (EC 3.1.1.5)
H2O + 2-Acyl-sn-glycero-3-phosphoglycerol octadecanoyl <=> H+ + ocdca + Glycerophosphoglycerol (rxn08850; conditional)
  requires: Lysophospholipase (EC 3.1.1.5) OR Lysophospholipase L2 (EC 3.1.1.5)
H2O + 2-Acyl-sn-glycero-3-phosphoglycerol octadec-11-enoyl <=> H+ + Glycerophosphoglycerol + octadecenoate (rxn08851; conditional)
  requires: Lysophospholipase (EC 3.1.1.5) OR Lysophospholipase L2 (EC 3.1.1.5)
H2O [inside] + ATP [inside] + Heme [outside] => ADP [inside] + Phosphate [inside] + Heme [inside] + H+ [inside] (rxn05148; conditional)
  requires: Heme ABC type transporter HtsABC, permease protein HtsC AND Heme ABC type transporter HtsABC, heme-binding protein AND Heme ABC type transporter HtsABC, permease protein HtsB
H2O [inside] + ATP [inside] + Choline [outside] => ADP [inside] + Phosphate [inside] + H+ [inside] + Choline [inside] (rxn05159; conditional)
  requires: (Osmotically activated L-carnitine/choline ABC transporter, substrate-binding protein OpuCC AND Osmotically activated L-carnitine/choline ABC transporter, ATP-binding protein OpuCA AND Osmotically activated L-carnitine/choline ABC transporter, permease protein OpuCD AND Osmotically activated L-carnitine/choline ABC transporter, permease protein OpuCB) OR Choline ABC transport system, ATP-binding protein OpuBA OR Choline transporter, permease protein
H2O [inside] + ATP [inside] + Carnitine [outside] => ADP [inside] + Phosphate [inside] + H+ [inside] + Carnitine [inside] (rxn05180; conditional)
  requires: Osmotically activated L-carnitine/choline ABC transporter, substrate-binding protein OpuCC AND Osmotically activated L-carnitine/choline ABC transporter, ATP-binding protein OpuCA AND Osmotically activated L-carnitine/choline ABC transporter, permease protein OpuCD AND Osmotically activated L-carnitine/choline ABC transporter, permease protein OpuCB
H2O [inside] + ATP [inside] + Choline sulfate [outside] => ADP [inside] + Phosphate [inside] + H+ [inside] + Choline sulfate [inside] (rxn05184; conditional)
  requires: (Osmotically activated L-carnitine/choline ABC transporter, substrate-binding protein OpuCC AND Osmotically activated L-carnitine/choline ABC transporter, ATP-binding protein OpuCA AND Osmotically activated L-carnitine/choline ABC transporter, permease protein OpuCD AND Osmotically activated L-carnitine/choline ABC transporter, permease protein OpuCB) OR Choline ABC transport system, ATP-binding protein OpuBA
H2O [inside] + ATP [inside] + crotonobetaine [outside] => ADP [inside] + Phosphate [inside] + H+ [inside] + crotonobetaine [inside] (rxn05192; conditional)
  requires: Glycine betaine ABC transport system, permease protein OpuAB AND Glycine betaine ABC transport system, glycine betaine-binding protein OpuAC AND Glycine betaine ABC transport system, ATP-binding protein OpuAA (EC 3.6.3.32)
H2O [inside] + ATP [inside] + Butyro-betaine [outside] => ADP [inside] + Phosphate [inside] + H+ [inside] + Butyro-betaine [inside] (rxn05193; conditional)
  requires: Glycine betaine ABC transport system, permease protein OpuAB AND Glycine betaine ABC transport system, glycine betaine-binding protein OpuAC AND Glycine betaine ABC transport system, ATP-binding protein OpuAA (EC 3.6.3.32)
L-Glutamine [outside] + Na+ [outside] <=> L-Glutamine [inside] + Na+ [inside] (rxn05216; conditional)
  requires: Sodium/glutamine symporter glnT
H2O [inside] + ATP [inside] + ARSENOBETAINE [outside] => ADP [inside] + Phosphate [inside] + H+ [inside] + ARSENOBETAINE [inside] (rxn05504; conditional)
  requires: Glycine betaine ABC transport system, permease protein OpuAB AND Glycine betaine ABC transport system, glycine betaine-binding protein OpuAC AND Glycine betaine ABC transport system, ATP-binding protein OpuAA (EC 3.6.3.32)
H+ [outside] + ARSENOBETAINE [outside] <=> H+ [inside] + ARSENOBETAINE [inside] (rxn05505; conditional)
  requires: Glycine betaine transporter OpuD